SynGO synapse annotation of Prss12
GO-CAM causal activity model. Organism: Mus musculus.
Rationale: Fig. 1A,B: Immuno-electron microscopy of the neuropil of the hippocampal CA1 area and the cerebral cortex localized neurotrypsin in presynaptic terminals, close to presynaptic membranes lining the synaptic cleft. Silver-intensified gold particles reporting neurotrypsin immunoreactivity accumulated at vesicles close to the presynaptic membrane opposite to the postsynaptic density. Note, it is unclear what type of presynaptic vesicles contain Neurotrypsin. Detection of neurotrypsin in adult C57BL/6 mouse brains was performed as described before (PMID: 12459588) as stated on p. 1863. 26/02/2021 Dnyanada: The paper does not demonstrate the specificity of the anti-neurotrypsin antibody. Literal: Goat antiserum G93 was raised against full-length mouse neurotrypsin.. Experimental description: Two 6-day old mice, deeply anesthetized with a mixture of Dormicum and Hypnorm... (p. 1863)

Annotated activities:
1. activity of Prss12 [electron microscopy, immunodetection assay: PMID 18230682]
   occurs in: presynapse (part of Schaffer collateral - CA1 synapse) [PMID 18230682]
2. activity of Prss12 [electron microscopy, immunodetection assay: PMID 18230682]
   occurs in: presynapse (part of glutamatergic synapse (part of hippocampal formation)) [PMID 18230682]
3. activity of Prss12 [electron microscopy, immunodetection assay: PMID 18230682]
   occurs in: presynapse (part of glutamatergic synapse (part of cerebral cortex)) [PMID 18230682]

Gene products: Prss12